Organism: Escherichia coli O157:H7

Member: Phosphate acyltransferase, gene plsX (Z1729), UniProt P65737, EC 2.3.1.274
  a fatty acyl-[ACP] + phosphate = an acyl phosphate + holo-[ACP] [RHEA:42292]
  Location: Cytoplasm
  Function: Catalyzes the reversible formation of acyl-phosphate (acyl-PO(4)) from acyl-[acyl-carrier-protein] (acyl-ACP). This enzyme utilizes acyl-ACP as fatty acyl donor, but not acyl-CoA.
  Evidence for the pathway: by sequence model
Member: Glycerol-3-phosphate acyltransferase, gene plsY (Z4412), UniProt P60784, EC 2.3.1.15, 2.3.1.n5
  sn-glycerol 3-phosphate + an acyl-CoA = a 1-acyl-sn-glycero-3-phosphate + CoA [RHEA:15325]
  a fatty acyl-[ACP] + sn-glycerol 3-phosphate = a 1-acyl-sn-glycero-3-phosphate + holo-[ACP] [RHEA:42300]
  Location: Cell inner membrane; Multi-pass membrane protein
  Evidence for the pathway: by sequence model

Pathway: phospholipid metabolism (lipid metabolism) in Escherichia coli O157:H7.
